Pathway figure: Carbohydrates can be stored as glycogen, which can be rapidly utilized for fast energy production
Paper: The High Costs of Low-Grade Inflammation: Persistent Fatigue as a Consequence of Reduced Cellular-Energy Availability and Non-adaptive Energy Expenditure. Tamara E. Lacourt, et al. Front Behav Neurosci. 2018;12:78. PMC5932180, F2

Caption: (A) Carbohydrates can be stored as glycogen, which can be rapidly utilized for fast energy production. As storage is limited to a handful of organs, mainly the liver and skeletal muscles, sustained usage of glycogen will deplete stores in a few h. During catabolism, glycogen is first broken down into glucose molecules that enter into glycolysis, yielding pyruvate. The process of glycolysis yields a low amount of ATP and NADH. After the addition of a CoA group, pyruvate (now acetyl-CoA) enters into the TCA cycle to produce NADH and FADH2. (B) In contrast to carbohydrate storage, storage of lipids, in the form of triglycerides, is virtually limitless. Catabolism of lipids is a slow process and is therefore mainly utilized during prolonged energy need (i.e., when carbohydrate storage is expended). The process yields fatty acids and glycerol. The addition of a CoA group to fatty acids generates acyl-CoA, which is carried into the mitochondria via the carrier protein carnitine. Once inside the mitochondria, acyl-CoA is catabolized via β-oxidation to produce NADH and FADH2. Glycerol can enter into the end steps of glycolysis or is reprocessed to form glucose (i.e., gluconeogenesis). (C) Proteins can be broken down in smaller polypeptides or amino acids during ATP production but cannot be stored. As proteins are required for biological functions other than ATP production, they are thought to be used for ATP production only in conditions of extreme demand, such as sickness or chronic inflammation. Proteins used for ATP production do not go through glycolysis, but instead are converted to TCA metabolites or pyruvate. (D) NADH and FADH2 generated by glycolysis, β-oxidation, and the TCA cycle are converted via the electron transport chain (ETC) in the mitochondria. The ETC is a series of 5 protein complexes that work in synchrony to produce ATP. This process, called oxidative phosphorylation, requires oxygen. CoQ10 functions as an electron carrier between the complexes of the electron transport chain. (E) In the absence of oxygen, or when mitochondria are impaired, glycolysis is the dominant energy-producing metabolic pathway. In order for glycolysis to continue, however, NAD+, a secondary substrate along with glucose, must be regenerated from NADH. To do so, pyruvate is converted into lactate, an energy-requiring mechanism that utilizes NADH and thus decreases overall ATP production. ATP, adenosine triphosphate; CoA, coenzyme A; CoQ10, coenzyme Q10; ETC, Electron transport chain; FADH2, flavin adenine dinucleotide; NADH and NAD+, forms of nicotinamide adenine dinucleotide; TCA, tricarboxylic acid.
